# S1a-S2a:*-C1y:C2c-C2c
KEGG reaction class RC00882 (atom-type changes at the reaction centre, the different atoms and the matched atoms)

Substrate-product pairs:
Sinigrin / N-(Sulfonatooxy)prop-2-enimidothioate
Glucosinolate / N-(Sulfonatooxy)alkanimidothioate
Glucobrassicin / Indolyl-N-(sulfonatooxy)methanimidothioate
Benzyl-desulfoglucosinolate / Phenylacetothiohydroximate
4-Methylthiobutylthiohydroximate / 3-Methylthiopropyl-desulfoglucosinolate
p-Hydroxyphenylacetothiohydroximate / p-Hydroxybenzyldesulphoglucosinolate
(E)-omega-(Methylthio)alkyl-thiohydroximate / Aliphatic desulfoglucosinolate
desulfo-Glucosinolate / Thiohydroximic acid
Indolylmethylthiohydroximate / Indolylmethyl-desulfoglucosinolate

Reactions:
Sinigrin + H2O <=> N-(Sulfonatooxy)prop-2-enimidothioate + D-Glucose (R13778)
Glucosinolate + H2O <=> N-(Sulfonatooxy)alkanimidothioate + D-Glucose (R13786)
Glucobrassicin + H2O <=> Indolyl-N-(sulfonatooxy)methanimidothioate + D-Glucose (R13793)
UDP-glucose + Phenylacetothiohydroximate <=> UDP + Desulfoglucotropeolin (R03213)
4-Methylthiobutylthiohydroximate + UDP-glucose <=> 3-Methylthiopropyl-desulfoglucosinolate + UDP (R08668)
p-Hydroxyphenylacetothiohydroximate + UDP-glucose <=> p-Hydroxybenzyldesulphoglucosinolate + UDP (R08661)
UDP-glucose + (E)-omega-(Methylthio)alkyl-thiohydroximate <=> UDP + Aliphatic desulfoglucosinolate (R12045)
Thiohydroximic acid + UDP-glucose <=> desulfo-Glucosinolate + UDP (R08687)
Indolylmethylthiohydroximate + UDP-glucose <=> Indolylmethyl-desulfoglucosinolate + UDP (R08164)

Pathways:
Glucosinolate metabolism (rn00966)
Metabolic pathways (rn01100)
Biosynthesis of secondary metabolites (rn01110)
2-Oxocarboxylic acid metabolism (rn01210)

Orthologs:
myrosinase [EC:3.2.1.147] (K01237)
N-hydroxythioamide S-beta-glucosyltransferase [EC:2.4.1.195] (K11820)
